Equation: 2 reduced [rubredoxin] + NADP(+) + H(+) = 2 oxidized [rubredoxin] + NADPH
Left side:
- 2 x reduced [rubredoxin]: GENERIC:10302; reactive part Fe(2+) (CHEBI:29033)
- NADP(+) [NADP(3−)]: CHEBI:58349; formula C21H25N7O17P3, charge -3; SMILES NC(=O)c1ccc[n+]([C@@H]2O[C@H](COP(=O)([O-])OP(=O)([O-])OC[C@H]3O[C@@H](n4cnc5c(N)ncnc54)[C@H](OP(=O)([O-])[O-])[C@@H]3O)[C@@H](O)[C@H]2O)c1
- H(+) [hydron]: CHEBI:15378; formula H, charge 1; SMILES [H+]
Right side:
- 2 x oxidized [rubredoxin]: GENERIC:10303; reactive part Fe(3+) (CHEBI:29034)
- NADPH [NADPH(4−)]: CHEBI:57783; formula C21H26N7O17P3, charge -4; SMILES NC(=O)C1=CN([C@@H]2O[C@H](COP(=O)([O-])OP(=O)([O-])OC[C@H]3O[C@@H](n4cnc5c(N)ncnc54)[C@H](OP(=O)([O-])[O-])[C@@H]3O)[C@@H](O)[C@H]2O)C=CC1
Reaction SMILES (left to right): [Fe+2].[Fe+2].NC(=O)C1=CC=C[N+]([C@@H]2O[C@H](COP(=O)([O-])OP(=O)([O-])OC[C@H]3O[C@@H](N4C=NC5=C4N=CN=C5N)[C@H](OP(=O)([O-])[O-])[C@@H]3O)[C@@H](O)[C@H]2O)=C1.[H+]>>[Fe+3].[Fe+3].NC(=O)C1=CN([C@@H]2O[C@H](COP(=O)([O-])OP(=O)([O-])OC[C@H]3O[C@@H](N4C=NC5=C4N=CN=C5N)[C@H](OP(=O)([O-])[O-])[C@@H]3O)[C@@H](O)[C@H]2O)C=CC1
Status: approved, chemically balanced.

Enzymes curated in Swiss-Prot (1 proteins, 1 organisms):
- Pyrococcus furiosus (strain ATCC 43587 / DSM 3638 / JCM 8422 / Vc1): PF1197 (Q8U1K9; experimental; PMID:10464233, PMID:11398485, PMID:15746356)

Literature: PMID:6274224, PMID:10464233

Enzyme classification: EC 1.18.1.4, rubredoxin--NAD(P)(+) reductase
Gene Ontology function: GO:0015046 rubredoxin-NADP+ reductase activity
Cross-references: KEGG R02002; MetaCyc RUBREDOXIN--NADP%2b-REDUCTASE-RXN
Rhea entry RHEA:13949.
